Organism: Homo sapiens
Source: GPCRdb, functional category of intercellular communication
Parent category: receptor

Members (4):
RXFP1, RXFP2, RXFP3, RXFP4

Category: class a rhodopsin peptide relaxin family peptide